3alpha,7alpha-dihydroxy-24-oxo-5beta-cholestan-26-oyl-CoA(4-) (Homo sapiens): relations recorded in HumanCyc
The pairs below are inferred automatically from reactions and complexes. Any citations are for those, not for the pair itself.

3alpha,7alpha-dihydroxy-24-oxo-5beta-cholestan-26-oyl-CoA(4-) is produced from (24R,25R)-3alpha,7alpha,24-trihydroxy-5beta-cholestan-26-oyl-CoA(4-); chenodeoxycholoyl-CoA(4-); propionyl-CoA(4-).